Protoporphyrin-IX biosynthesis in Mesorhizobium japonicum (strain LMG 29417 / CECT 9101 / MAFF 303099) (Mesorhizobium loti (strain MAFF 303099))

Class: Porphyrin-containing compound metabolism

Sub-pathway: coproporphyrinogen-III from 5-aminolevulinate
Step 2 of 4: Porphobilinogen deaminase, gene hemC (mll4223), UniProt Q98EI7, EC 2.5.1.61
  4 porphobilinogen + H2O = hydroxymethylbilane + 4 NH4(+) [RHEA:13185]
  Cofactors: dipyrromethane
  Evidence for the pathway: by sequence model
Step 4 of 4: Uroporphyrinogen decarboxylase, gene hemE (mll4487), UniProt Q98DY6, EC 4.1.1.37
  uroporphyrinogen III + 4 H(+) = coproporphyrinogen III + 4 CO2 [RHEA:19865]
  Location: Cytoplasm
  Function: Catalyzes the decarboxylation of four acetate groups of uroporphyrinogen-III to yield coproporphyrinogen-III.
  Evidence for the pathway: by sequence model
